BCL2L12 (Homo sapiens): relations recorded in Comparative Toxicogenomics Database
This database curates links between chemicals and genes. Its gene-to-gene pairs are inferred by rule, often only because both genes are linked to the same chemical, so the cited papers may not show a direct effect.

BCL2L12 has its expression controlled by PPARA [PMID 19710929].
BCL2L12 has its state changed by ABCC1 [PMID 12018890, 23052202, 26598702]; AQP9 [PMID 15336539, 16968895, 19100828, 23563754, 25953102, 26598702]; CSF3 [PMID 22940758, 26598702]; SLC2A1 [PMID 17064664, 26598702].
BCL2L12 is affected by (-)-citrinin [PMID 30428381]; 5-fluorouracil [PMID 19015929]; Aflatoxin B2 alpha [PMID 30157460]; Arsenic [PMID 25304211]; Arsenic Trioxide [PMID 26598702]; Enterolactone [PMID 19167446]; FR900359 [PMID 37730182]; N(alpha)-methyl-L-tryptophan [PMID 31054353]; Resveratrol [PMID 19167446]; acrylamide [PMID 32763439]; aristolochic acid A [PMID 33212167]; bisphenol A [PMID 29275510]; cadmium atom [PMID 35301059]; caffeine [PMID 35688186]; calcitriol [PMID 21592394]; carboplatin [PMID 15576332]; cisplatin [PMID 17404015]; coumestrol [PMID 19167446]; cyclosporin A [PMID 25562108]; diazinon [PMID 22964155]; docosahexaenoic acid [PMID 19015929]; doxorubicin [PMID 15576332, 17404015, 23792648]; methotrexate [PMID 23792648]; ochratoxin A [PMID 30428381]; oxaliplatin [PMID 23792648].
BCL2L12 is affected by pirinixic acid [PMID 19710929]; potassium dichromate [PMID 23718831]; sodium arsenite [PMID 34032870]; sunitinib [PMID 31533062]; testosterone [PMID 21592394]; topotecan [PMID 17132110]; trichostatin A [PMID 28542535]; valproic acid [PMID 25979313, 29154799].